Automatic matches of the figure's words to Homo sapiens gene names (unchecked): TWIST2, TWIST1, ZEB2, ZEB1, NANOG, SOX2, CDH1, CD44, CDH2, ABCG2, CXCR4, BMI1, EPCAM
Automatic matches of the figure's words to Mus musculus gene names (unchecked): Hif1a, Twist2, Twist1, Zeb2, Zeb1, Nanog, Sox2, Cdh1, Myc, Cd44, Cdh2, Abcg2, Cxcr4, Epcam

Caption: Schematic representation of the downstream signaling cascade initiated by a hypoxic microenvironment. Hypoxic response pathways result in cancer cells acquiring epithelial-mesenchymal transition (EMT) and stemness through hypoxia-inducible factor 1α (HIF-1α) and HIF-2α. These phenotypic changes are regulated by epigenetic alterations. The EMT signaling pathway is primarily mediated by transforming growth factor β (TGF-β), Wnt, and other growth factors including endothelial growth factor (EGF), hepatocyte growth factor (HGF), insulin-like growth factor (IGF), and fibroblast growth factor (FGF) families. The primary transcription factors of EMT are Twist1/2, Snail, Slug, and zinc finger E-box-binding homeobox 1/2 (ZEB1/2). HIFs also target cancer stem cell (CSC)-associated signaling pathways and mediate transcriptional responses to hypoxia. Acquisition of stemness characteristics in epithelial cells can be induced by activation of the EMT process. Ultimately, cancer cells show tumor initiation, metastasis, and resistance to therapy. Oct4, octamer-binding transcription factor 4; SOX2, sex determining region Y-box 2; Klf4, Kruppel-like factor 4; NF-κB, nuclear factor κB; PI3K, phosphoinositide 3-kinase; MAPK/ ERK, mitogen-activated protein kinase/extracellular signal-related kinase; JAK-STAT, Janus kinase-signal transducer and activator of transcription; VEGF, vascular endothelial growth factor; ALDH1, aldehyde dehydrogenase 1 family; ABC, ATP-binding cassette; CD, cluster of differentiation; ABCG2, ATP-binding cassette sub-family G member 2; ALDH1A1, aldehyde dehydrogenase 1 family, member A1; EpCAM, epithelial cell adhesion molecule; SSEA4, stage-specific embryonic antigen-4; CXCR4, C-X-C chemokine receptor type 4; BMI-1, B lymphoma Mo-MLV insertion region 1 homolog.
Paper: The role of hypoxia on the acquisition of epithelial-mesenchymal transition and cancer stemness: a possible link to epigenetic regulation. Chang Dong Yeo, et al. Korean J Intern Med. 2017 Jul;32(4):589-599. PMC5511947, F1
Pathway figure: The downstream signaling cascade initiated by a hypoxic microenvironment
